Pathway: GMP biosynthesis
Organism: Aspergillus fumigatus (strain ATCC MYA-4609 / CBS 101355 / FGSC A1100 / Af293) (Neosartorya fumigata)

Class: Purine metabolism

Sub-pathway: GMP from XMP (L-Gln route)
Step 1 of 1: GMP synthase [glutamine-hydrolyzing], gene gua1, UniProt Q4WFT3, EC 6.3.5.2
  XMP + L-glutamine + ATP + H2O = GMP + L-glutamate + AMP + diphosphate + 2 H(+) [RHEA:11680] PMID:35102890
  Cofactors: Mg(2+)
  Regulation: Inhibited by 6-diazo-5-oxo-l-norleucine (DON) and acivicin (ACI).
  Location: Cytoplasm, cytosol
  Function: Catalyzes the conversion of xanthine monophosphate (XMP) to GMP in the presence of glutamine and ATP through an adenyl-XMP intermediate.
  Evidence for the pathway: experimental (PMID:35102890)
